mitochondrial respiration enabled by ccn6 Drer
Organism: Danio rerio
Type: Gene Ontology causal activity model

Activities:
1. activity of ccn6 [PMID 33644064]
   is causally upstream of or within aerobic respiration [PMID 33644064]

Gene products: ccn6